Multi-stage molecular and cellular mechanisms underlying the progression of vascular lesions
A review of the pathogenic mechanism and clinical management progress of in-stent calcification restenosis. Xiangchen Xia, et al. Front Cardiovasc Med. 2026 May 29;13(NA). PMC13259898, F1

Schematic diagram of the multi-stage molecular and cellular mechanisms underlying the progression of vascular lesions. Illustration of the continuous process of vascular disease from initial stimulus to pathological outcome: (1). Initial stimulus and microenvironment alteration stage: Normal arteries are affected by shear stress, oxidative stress, lipoprotein (a) accumulation, and FGFR3 mutations, leading to disruption of the vascular wall microenvironment. (2). VSMC phenotype transition and osteogenic transdifferentiation stage: Regulated by BMP, the Wnt/β-catenin pathway, and cathepsins (CTSs), contractile vascular smooth muscle cells (VSMCs) undergo phenotype transition and osteogenic transdifferentiation, expressing alkaline phosphatase and other osteogenic markers; (3). Cellular events and molecular effects stage: The NF-κB pathway mediates the activation of inflammasomes, the release of inflammatory factors (IL-1β, TNF-α), and VSMC apoptosis, accompanied by disruption of the extracellular matrix (ECM) structure; (4). Pathological outcome stage: These processes ultimately lead to hydroxyapatite deposition and lumen narrowing, culminating in restenosis or ischemic events
